PRPn (cpd26519) in ModelSEED biochemistry

formula C6H11O10P2, charge -3, mass 308.0; SMILES CP(=O)([O-])O[C@H]1O[C@H](COP(=O)([O-])[O-])[C@@H](O)[C@H]1O; InChIKey RITBIFGLPRFTSB-KVTDHHQDSA-K

Synonyms: 1-O-(methylphosphinato)-5-O-phosphonato-alpha-D-ribofuranose; alpha-D-Ribose 1-methylphosphonate 5-phosphate; alpha-D-ribose 1-methylphosphonate 5-phosphate; alpha-D-ribose 1-methylphosphonate 5-phosphate trianion; alpha-D-ribose-1-methylphosphonate 5-phosphate; alpha-D-ribose-1-methylphosphonate-5-phosphate

KEGG C20423; MetaCyc CPD0-2480; ChEBI 68686

Formed in:
- H2O + RPnTP => PPi + H+ + PRPn (rxn26457, EC 3.6.1.63)
Consumed in:
- S-Adenosyl-L-methionine + H+ + PRPn <=> L-Methionine + Methane + 5'-Deoxyadenosine + 5-phospho-alpha-D-ribosyl 1,2-cyclic phosphate (rxn26459)
- PRPn <=> Methane + 5-phospho-alpha-D-ribosyl 1,2-cyclic phosphate (rxn40081, EC 4.7.1.1)
- S-Adenosyl-L-methionine + PRPn + Donor-H2 <=> L-Methionine + H+ + Methane + 5'-Deoxyadenosine + Acceptor + 5-phospho-alpha-D-ribosyl 1,2-cyclic phosphate (rxn43120)
- S-Adenosyl-L-methionine + H+ + PRPn + Donor-H2 <=> L-Methionine + Methane + 5'-Deoxyadenosine + 5-phospho-alpha-D-ribosyl 1,2-cyclic phosphate + Sulfur-Acceptors (rxn50300)